MNXR154159: reaction in the MetaNetX namespace

Reaction: alpha-D-galactose 6-phosphate (MNXM1103987) + ADP (MNXM40333) = beta-D-galactose (MNXM112) + H(+) (MNXM1) + ATP (MNXM3)
Mass and charge balanced.
Compounds:
- alpha-D-galactose 6-phosphate (MNXM1103987; chebi:47944), C6H13O9P, charge 0, SMILES O=P(O)(O)OC[C@H]1O[C@H](O)[C@H](O)[C@@H](O)[C@H]1O
- ADP (MNXM40333; chebi:456216), C10H12N5O10P2, charge -3, SMILES NC1=NC=NC2=C1N=CN2[C@@H]1O[C@H](COP(=O)([O-])OP(=O)([O-])[O-])[C@@H](O)[C@H]1O
- beta-D-galactose (MNXM112; chebi:27667), C6H12O6, charge 0, SMILES OC[C@H]1O[C@@H](O)[C@H](O)[C@@H](O)[C@H]1O
- H(+) (MNXM1; mnx:PROTON), H, charge 1, SMILES [H+]
- ATP (MNXM3; chebi:30616), C10H12N5O13P3, charge -4, SMILES NC1=NC=NC2=C1N=CN2[C@@H]1O[C@H](COP(=O)([O-])OP(=O)([O-])OP(=O)([O-])[O-])[C@@H](O)[C@H]1O

The same reaction in each source database:
- BiGG A6PAG2: ADP C10H12N5O10P2 + H+ + D-Galactose 6-phosphate = ATP C10H12N5O13P3 + Beta D-Galactose
